Pathway figure: Schematic diagram summarizes aberrant lncRNA SRA-mediated networks in Beta-cells of T1D
Paper: Long, Noncoding RNA SRA Induces Apoptosis of β-Cells by Promoting the IRAK1/LDHA/Lactate Pathway. Yu-Nan Huang, et al. Int J Mol Sci. 2021 Feb;22(4):1720. PMC7914996, F7
Automatic matches of the figure's words to Homo sapiens gene names (unchecked): MSR1, SRPRA, SRA1, APBB3, IL2, CCND1, IRAK1, LDHA

Caption: Schematic diagram summarizes aberrant lncRNA SRA-mediated networks in β-cells of T1D. The panel indicates that the aberrant expression of IRAK1 and LDHA by lncRNA SRA induction through competing miR-146b and driving metabolic reprogramming and IL-2 treatment represses the lncRNA SRA-mediated IRAK1/LDHA signaling pathway. (green x means products inhibition)
